Class: enzyme

Ligands:
1. B3C (inhibitor, inhibition, selective; pKi 7.9; human; PMID 18752942)

Target: serine protease 8
Family: S1: Chymotrypsin
Genes: human PRSS8; mouse Prss8; rat Prss8